Candidate Homo sapiens genes, from OCR of the figure and alias matching: FBLN7, MMP1, STAT1, STAT3, RAC1, RHOA, TAM

Caption: Role of Fbln7 and its C-terminal fragment in the modulation of cellular functions under physiological and pathological conditions. a Under physiological conditions, the Fbln7 protein plays an essential role in the modulation of blood vessel formation, development, cell adhesion in multiple tissues such as placenta, eye, and cartilages. b One of the C-terminal fragment of Fbln7, Fbln7-C binds to immune cells such as monocytes/macrophages and neutrophils via integrin β1 and regulate their migration and functions via binding to surface integrins and modulation of ERK1/2 and MAPK signaling pathway. Similarly, in tumor microenvironment interaction of cell surface integrin expressed on cancer cells, endothelium or TAMs inhibits the angiogenesis and progression of cancers via modulation of STAT and ERK pathways. Binding to VEGFR2 sustained activation of Rac1, and inhibition of VEGFR2 and ERK1/2 are possible mechanisms involved in the suppression of angiogenesis. Additionally, overexpression of Fbln7 also results in its binding to Ang1, thereby inhibiting the phosphorylation of Tie2 expressed in the endothelial cells
Paper: The role of adhesion protein Fibulin7 in development and diseases. Papiya Chakraborty, et al. Mol Med. 2020;26:47. PMC7238533, F2
Pathway figure: Role of Fbln7 and its C-terminal fragment in the modulation of cellular functions under physiological and pathological conditions
